KRT3: pathway-derived functional interactions
Reactome functional interaction network. Organism: Homo sapiens.

KRT3 is functionally linked, without direction, to [same complex, shared input] KRT10, KRT12, KRT13, KRT14, KRT15, KRT16, KRT17, KRT18, KRT19, KRT20, KRT23, KRT24, KRT25, KRT26, KRT27, KRT28, KRT31, KRT32, KRT33A, KRT33B, KRT34, KRT35, KRT36, KRT37, KRT38, KRT39, KRT40, KRT9.